MNXR105986: Major Facilitator(MFS)

Reaction: all-trans-retinoate [side 1] + acetoacetate [side 2] = all-trans-retinoate [side 2] + acetoacetate [side 1]
Mass and charge balanced. Transport between compartments.
EC numbers: 2.A.1.13.1

The same reaction in each source database:
- BiGG r2084 (Major Facilitator(MFS)): Acetoacetate [extracellular] + Retinoate [cytosol] = Acetoacetate [cytosol] + Retinoate [extracellular]
- VMH r2084: Acetoacetate [cytosol] + all-trans-retinoate [extracellular] => all-trans-retinoate [cytosol] + Acetoacetate [extracellular]
